Curated chemical-gene interactions, Comparative Toxicogenomics Database
Organism: Azumapecten farreri

Effects on cell and tissue processes:
- [sodium arsenite affects icosanoid metabolic process] which results in increased abundance of the compound, in Gills (PMID 36459772)

Compound: 20-hydroxyprostaglandin E2 (MeSH C048824)
